Pathway: L-serine biosynthesis
Organism: Salmonella paratyphi B (strain ATCC BAA-1250 / SPB7)

Class: Amino-acid biosynthesis

Sub-pathway: L-serine from 3-phospho-D-glycerate
Step 2 of 3: Phosphoserine aminotransferase, gene serC (SPAB_02539), UniProt A9N7V7, EC 2.6.1.52
  O-phospho-L-serine + 2-oxoglutarate = 3-phosphooxypyruvate + L-glutamate [RHEA:14329]
  4-(phosphooxy)-L-threonine + 2-oxoglutarate = (R)-3-hydroxy-2-oxo-4-phosphooxybutanoate + L-glutamate [RHEA:16573]
  Cofactors: pyridoxal 5'-phosphate
  Location: Cytoplasm
  Function: Catalyzes the reversible conversion of 3-phosphohydroxypyruvate to phosphoserine and of 3-hydroxy-2-oxo-4-phosphonooxybutanoate to phosphohydroxythreonine.
  Evidence for the pathway: by sequence model
